Diabetes Mellitus, Non-Insulin-Dependent
Organism: Homo sapiens
Source: DisGeNet, disease

Members (145):
1. ABCC8, ADAMTS9, ADCY5, ADIPOQ, AKT2, AP3S2, ATF3, ATP2A2, ATP2A3, BCL2, BCL2L1, BCL2L11, BHMT, BRAF, C2CD4A, C2CD4B, C3, CAPN10, CASP3, CASP8, CAT, CBS, CCDC92, CCND2, CDKAL1, CDO1, CISD2, CMIP, CPT1A, CYBA, CYP1A2, ECE1, EDN1, EDNRA, EDNRB, EGFR, ENPP1, FAM234A, FAS, FGF21, FTO, GCG, GCGR, GCK, GCKR, GLIS3, GNB3, GPD2, GPX1, GRB14
2. GSTM1, HBA2, HHEX, HK1, HLA-DRB5, HMG20A, HMGA1, HMOX1, HNF1A, HNF1B, HNF4A, HP, HPX, IAPP, ICAM1, ID1, IGF2BP2, INPPL1, INS, INSR, IRS1, IRS2, ITLN1, JADE2, JAZF1, KCNJ11, KCNK16, KCNQ1, KCNU1, KL, KLF14, LEP, LEPR, LIPC, MAEA, MAPK8IP1, MAT1A, MIR17HG, MOK, MRAS, MTNR1B, NEUROD1, NFKB1, NKX6-1, NOS2, NOS3, NOTCH2, OGG1, PAM, PAX4
3. PAX6, PCSK2, PDX1, PEPD, PLEKHA1, PPARA, PPARG, PPARGC1A, PPP1R3A, PRKCB, PROX1, PSMD6, PTPN1, RELA, RETN, RNF6, S100A6, SFRP4, SHBG, SIRT1, SLC22A3, SLC2A1, SLC2A2, SLC2A4, SLC30A8, SMAD5, SMIM43, SNAP25, SOD1, SOD2, ST6GAL1, TCF7L2, TGFB1, THADA, TIMP1, TMEM18, TNF, TNFRSF1A, TNFRSF1B, UBE2E2, UCP2, VPS26A, WFS1, ZC3HC1, ZFAND3